Diflunisal Action Pathway
Source: PathBank, through Pathway Commons. Organism: Homo sapiens.
Genes (29): AKR1C3, ALOX12, ALOX12B, ALOX15, ALOX15B, ALOX5, CBR1, CYP2B6, CYP2C8, CYP2E1, CYP2J2, CYP2U1, CYP4A11, CYP4F2, CYP4F3, CYP4F8, EPHX2, GGT1, GPX1, LTA4H, LTC4S, PLA2G4B, PRXL2B, PTGDS, PTGES, PTGIS, PTGS1, PTGS2, TBXAS1
Small molecules (65): (5Z,11Z,14Z)-8,9-dihydroxyicosatrienoic acid; (5Z,8Z,11Z)-14,15-dihydroxyicosatrienoic acid; (5Z,8Z,14Z)-11,12-dihydroxyicosatrienoic acid; 1-myristoyl-sn-glycero-3-phosphocholine; 11,12,15-THETA; 11,12-EET; 11,14,15-trihydroxy-(5Z,8Z,12E)-icosatrienoic acid; 11-dehydro-thromboxane B2; 11-epi-prostaglandin F2alpha; 11H-14,15-EETA; 12(R)-HETE; 12(R)-HPETE; 12(S)-HETE; 12(S)-HPETE; 12-dehydro-leukotriene B4; 12-oxo-ETE; 13,14-dihydro-Delta(12)-prostaglandin J2; 14,15-EET; 15(S)-HETE; 15(S)-HPETE; 15-deoxy-Delta(12,14)-prostaglandin J2; 15H-11,12-EETA; 16(R)-HETE; 19(S)-HETE; 2,3-dinor-8-epi-prostaglandin F1alpha; 2,3-dinor-8-epi-prostaglandin F2alpha; 20-HETE; 20-hydroxy-20-oxoleukotriene B4; 20-hydroxy-leukotriene B4; 5(S)-HETE; 5,6-DHET; 5,6-EET; 5,6-Ep-15S-HETE; 5-HPETE; 5-oxo-ETE; 6-oxoprostaglandin E1; 6-oxoprostaglandin F1alpha; 8(S)-HETE; 8(S)-HPETE; 8,9-EET; 8beta-prostane; L-glutamic acid; Lecithin; PC(14:0/20:4(5Z,8Z,11Z,14Z)); arachidonic acid; dioxygen; glutathione; glutathione disulfide; leukotriene A4; leukotriene B4; leukotriene C4; leukotriene D4; prostaglandin A2; prostaglandin B2; prostaglandin C2; prostaglandin D2; prostaglandin E2; prostaglandin F2alpha; prostaglandin G2; prostaglandin H2; prostaglandin I2; prostaglandin J2; thromboxane A2; thromboxane B2; water
These relations were computed from reaction records, so a cited paper may support only one of the underlying steps.

Relations between its molecules:
ALOX15 catalyses a step that precedes the step catalysed by GPX1 [PMID 1662607, 2217179, 2318885, 2377602, 2501828, 6816802 and 6 more].
ALOX5 catalyses a step that precedes the step catalysed by GPX1 [PMID 3006030, 3118366, 3164719, 6816802, 8428933, 10549853 and 3 more]; LTA4H [PMID 1897988, 2995393, 3006030, 3118366, 3164719, 6322165 and 13 more].
PLA2G4B catalyses a step that precedes the step catalysed by ALOX12, ALOX15, ALOX15B, ALOX5.
PTGDS catalyses a step that precedes the step catalysed by AKR1C3 [PMID 8093029].
PTGS1 catalyses a step that precedes the step catalysed by PTGES [PMID 1907252, 10922363, 11847219, 14511332]; PTGIS [PMID 1380156, 1907252, 2120373, 2491846, 4514999, 7947975 and 4 more]; PTGS2 [PMID 1380156, 4514999, 4521806, 4776443, 7947975, 9139685 and 9 more]; TBXAS1 [PMID 945611, 1380156, 1907252, 4514999, 7925341, 7947975 and 4 more].
PTGS2 catalyses a step that precedes the step catalysed by PTGES [PMID 1907252, 10922363, 11847219, 14511332, 16373578]; PTGIS [PMID 1380156, 1907252, 2120373, 2491846, 4514999, 7947975 and 5 more]; PTGS1 [PMID 1380156, 4514999, 4521806, 4776443, 7947975, 9139685]; TBXAS1 [PMID 945611, 1380156, 4514999, 7925341, 7947975, 9139685 and 4 more].
5-HPETE is consumed under control of ALOX5, GPX1.
Each of Lecithin, PC(14:0/20:4(5Z,8Z,11Z,14Z)), 1-myristoyl-sn-glycero-3-phosphocholine is consumed under control of PLA2G4B.
11,12-EET is consumed under control of EPHX2.
dioxygen is consumed under control of CYP2U1, CYP4A11, CYP4F8.
prostaglandin E2 is consumed under control of CBR1 [PMID 7005231, 18493841].
prostaglandin H2 is consumed under control of PRXL2B [PMID 18006499, 20950588]; PTGDS [PMID 20667974]; PTGES [PMID 10922363, 12835322, 18682561]; PTGIS [PMID 15115769, 17641676]; TBXAS1 [PMID 7925341, 11297515, 11465543, 18264100].
prostaglandin D2 is consumed under control of AKR1C3 [PMID 3862115, 15047184, 19010312, 19997560, 20036328].
15(S)-HPETE is consumed under control of CYP2C8; GPX1 [PMID 2501828].
leukotriene B4 is consumed under control of CYP4F2 [PMID 9539102, 9799565].
leukotriene A4 is consumed under control of LTA4H [PMID 2995393, 6490615]; LTC4S [PMID 7937884, 8052639].
arachidonic acid is consumed under control of ALOX12B [PMID 30258081]; ALOX12 [PMID 17027136]; ALOX15B, CYP2E1, CYP2J2, CYP2U1, CYP4F8, PLA2G4B; ALOX15 [PMID 8305483, 23872364]; ALOX5 [PMID 18295198, 18951527, 30258081]; CYP2B6, CYP2C8 [PMID 12675279]; CYP4A11, CYP4F3 [PMID 30259074]; PTGS1 [PMID 9266823, 10718109, 12538810, 12545150, 16141368, 20933508]; PTGS2 [PMID 8621535, 9266823, 10718109, 12538810, 18297109, 21857970 and 1 more].
glutathione is consumed under control of GPX1 [PMID 10833429, 10919671, 12398934, 12829378, 23152058, 25047527]; LTC4S.
leukotriene C4 is consumed under control of GGT1 [PMID 6122208, 21447318].
prostaglandin G2 is consumed under control of PTGS1, PTGS2 [PMID 1380156, 4514999, 7947975, 9139685].
Each of 11H-14,15-EETA, 15H-11,12-EETA is consumed under control of CYP2C8.
Each of 14,15-EET, 5,6-EET, 8,9-EET is consumed under control of EPHX2 [PMID 12468260, 15096040].
5-HPETE is used to produce 5(S)-HETE, glutathione disulfide, leukotriene A4.
Each of Lecithin, PC(14:0/20:4(5Z,8Z,11Z,14Z)) is used to produce 1-myristoyl-sn-glycero-3-phosphocholine, arachidonic acid.
11,12-EET is used to produce (5Z,8Z,14Z)-11,12-dihydroxyicosatrienoic acid.
dioxygen is used to produce 20-HETE, water.
prostaglandin E2 is used to produce prostaglandin F2alpha [PMID 7005231, 18493841]; prostaglandin A2 [PMID 2717650, 5903721].
prostaglandin I2 is used to produce 6-oxoprostaglandin F1alpha [PMID 15115769].
prostaglandin H2 is used to produce prostaglandin E2 [PMID 10922363, 12835322, 18682561]; prostaglandin I2 [PMID 15115769, 17641676]; prostaglandin F2alpha [PMID 10622721, 14979715, 16475787, 18006499, 20950588]; prostaglandin D2 [PMID 11672424, 12627223, 20667974]; thromboxane A2 [PMID 7925341, 11465543].
prostaglandin D2 is used to produce prostaglandin J2 [PMID 11907120]; 11-epi-prostaglandin F2alpha [PMID 3862115, 15047184].
12(S)-HPETE is used to produce 12(S)-HETE [PMID 6816802, 8428933, 11115402]; 12-oxo-ETE.
thromboxane A2 is used to produce thromboxane B2 [PMID 1059088, 11297515].
15(S)-HPETE is used to produce 15(S)-HETE [PMID 2501828]; 11H-14,15-EETA, 15H-11,12-EETA, 5,6-Ep-15S-HETE, glutathione disulfide.
20-hydroxy-leukotriene B4 is used to produce 20-hydroxy-20-oxoleukotriene B4.
leukotriene B4 is used to produce 20-hydroxy-leukotriene B4 [PMID 9539102, 9799565]; 12-dehydro-leukotriene B4 [PMID 8394361, 8576264, 9461497].
leukotriene A4 is used to produce leukotriene B4 [PMID 2995393, 6490615]; leukotriene C4 [PMID 7937884, 8052639].
arachidonic acid is used to produce 11,12-EET, 12(R)-HPETE, 12(S)-HPETE, 14,15-EET, 15(S)-HPETE, 16(R)-HETE, 19(S)-HETE, 20-HETE, 5,6-EET, 5-HPETE, 8(S)-HPETE, 8,9-EET, 8beta-prostane, Lecithin, PC(14:0/20:4(5Z,8Z,11Z,14Z)), prostaglandin G2, water.
glutathione is used to produce 15(S)-HETE, 5(S)-HETE, glutathione disulfide, leukotriene C4.
leukotriene C4 is used to produce L-glutamic acid; leukotriene D4 [PMID 6122208, 21447318].
prostaglandin J2 is used to produce 13,14-dihydro-Delta(12)-prostaglandin J2 [PMID 11907120].
prostaglandin C2 is used to produce prostaglandin B2 [PMID 234423, 11301410].
prostaglandin G2 is used to produce prostaglandin H2 [PMID 1380156, 4514999, 7947975, 9139685].
prostaglandin A2 is used to produce prostaglandin C2 [PMID 234423, 11301410].
13,14-dihydro-Delta(12)-prostaglandin J2 is used to produce 15-deoxy-Delta(12,14)-prostaglandin J2 [PMID 11907120].
6-oxoprostaglandin F1alpha is used to produce 6-oxoprostaglandin E1.
5(S)-HETE is used to produce 5-oxo-ETE [PMID 1326548].
thromboxane B2 is used to produce 11-dehydro-thromboxane B2 [PMID 3461463, 3823488, 8200461].
8beta-prostane is used to produce 2,3-dinor-8-epi-prostaglandin F1alpha, 2,3-dinor-8-epi-prostaglandin F2alpha.
11H-14,15-EETA is used to produce 11,14,15-trihydroxy-(5Z,8Z,12E)-icosatrienoic acid.
12(R)-HPETE is used to produce 12(R)-HETE [PMID 6816802, 8428933, 11115402].
14,15-EET is used to produce (5Z,8Z,11Z)-14,15-dihydroxyicosatrienoic acid [PMID 12468260, 15096040].
15H-11,12-EETA is used to produce 11,12,15-THETA.
5,6-EET is used to produce 5,6-DHET [PMID 12468260, 15096040].
8(S)-HPETE is used to produce 8(S)-HETE.
8,9-EET is used to produce (5Z,11Z,14Z)-8,9-dihydroxyicosatrienoic acid [PMID 12468260, 15096040].
5,6-Ep-15S-HETE is used to produce leukotriene A4.
1-myristoyl-sn-glycero-3-phosphocholine is used to produce Lecithin, PC(14:0/20:4(5Z,8Z,11Z,14Z)).
AKR1C3 controls production of 11-epi-prostaglandin F2alpha [PMID 3862115, 15047184].
ALOX12 controls production of 12(S)-HPETE [PMID 2217179, 2318885, 2377602, 8334154].
ALOX12B controls production of 12(R)-HPETE [PMID 9618483].
ALOX15 controls production of 15(S)-HPETE [PMID 1662607, 8334154, 11839751, 17662651, 18570379].
ALOX15B controls production of 8(S)-HPETE.
ALOX5 controls production of 5-HPETE; leukotriene A4 [PMID 3006030, 3118366, 3164719].
CBR1 controls production of prostaglandin F2alpha [PMID 7005231, 18493841].
CYP2B6 controls production of 11,12-EET [PMID 8651708]; 14,15-EET, 5,6-EET, 8,9-EET [PMID 8631948, 8651708, 8913342, 11451964].
CYP2C8 controls production of 11,12,15-THETA, 11,14,15-trihydroxy-(5Z,8Z,12E)-icosatrienoic acid, 11H-14,15-EETA, 15H-11,12-EETA, 16(R)-HETE.
Each of CYP2E1, CYP2J2 controls production of 19(S)-HETE.
CYP2U1 controls production of 19(S)-HETE, water; 20-HETE [PMID 9618440, 12432928, 14660610, 15258110, 15611369].
CYP4A11 controls production of water; 20-HETE [PMID 9618440, 12432928, 14660610, 15258110, 15611369, 30259074].
CYP4F2 controls production of 20-hydroxy-leukotriene B4 [PMID 9539102, 9799565].
CYP4F3 controls production of 20-HETE [PMID 30259074].
CYP4F8 controls production of 20-HETE, water.
EPHX2 controls production of (5Z,11Z,14Z)-8,9-dihydroxyicosatrienoic acid, (5Z,8Z,11Z)-14,15-dihydroxyicosatrienoic acid, (5Z,8Z,14Z)-11,12-dihydroxyicosatrienoic acid, 5,6-DHET [PMID 12468260, 15096040].
GGT1 controls production of L-glutamic acid; leukotriene D4 [PMID 6122208, 21447318].
GPX1 controls production of 15(S)-HETE [PMID 2501828]; glutathione disulfide; 5(S)-HETE [PMID 6816802, 8428933, 10549853, 11115402].
LTA4H controls production of leukotriene B4 [PMID 2827578, 2995393, 6490615, 17371808, 20840853].
LTC4S controls production of leukotriene C4 [PMID 7937884, 8052639, 10666225].
PLA2G4B controls production of 1-myristoyl-sn-glycero-3-phosphocholine, Lecithin, PC(14:0/20:4(5Z,8Z,11Z,14Z)), arachidonic acid.
PRXL2B controls production of prostaglandin F2alpha [PMID 18006499, 20950588].
PTGDS controls production of prostaglandin D2 [PMID 20667974].
PTGES controls production of prostaglandin E2 [PMID 10922363, 12835322, 17369862, 18682561, 19428335, 20042640].
PTGIS controls production of prostaglandin I2 [PMID 15115769, 17641676].
Each of PTGS1, PTGS2 controls production of prostaglandin H2 [PMID 1380156, 4514999, 7947975, 9139685]; prostaglandin G2 [PMID 4521806, 4776443].
TBXAS1 controls production of thromboxane A2 [PMID 7925341, 11465543].
Each of 5-HPETE, 15(S)-HPETE, leukotriene A4 reacts with glutathione.
dioxygen reacts with arachidonic acid.
arachidonic acid reacts with 1-myristoyl-sn-glycero-3-phosphocholine.